Organism: Homo sapiens
Source: CORUM
Cell line: in vitro
Purification: electron microscopy
Reference: PMID 32433610

Subunits (1):
- DGAT1 (diacylglycerol O-acyltransferase 1): Diacylglycerol O-acyltransferase 1; 2 copies

Complex: DGAT1 homodimer
Diacylglycerol O-acyltransferase 1 (DGAT1) synthesizes triacylglycerides and is required for dietary fat absorption and fat storage in humans. Depending on the purification method, DGAT1 was found to exist as homodimer and homotetramer with similar enzymatic activity.
Functions: membrane; triglyceride biosynthetic process
Drugs: Using enzyme activity experiments in microsomes from rat live, it was shown that icosapent ethyl inhibits the activity of diacylglycerol O-acyltransferases (PMID: 2853717).
